MNXR164501: ribonuclease U2

Reaction: a 3'-half-tRNA molecule with a 5'-OH end + a [pre-mRNA]-3'-adenosine-3'-phosphate = an [RNA] containing adenosine + H2O
Not balanced or not checked.
Compounds:
- a 3'-half-tRNA molecule with a 5'-OH end (MNXM729271; metacycM:Pre-tRNA-3-prime-half-molecules), C5H8O7P*2, charge -1, SMILES [*]OP(=O)([O-])O[C@H]1[C@@H](O)[C@H]([*])O[C@@H]1CO
- a [pre-mRNA]-3'-adenosine-3'-phosphate (MNXM744004; metacycM:Pre-mRNA-3prime-Adenosine-3prime-P), C10H11N5O10P2*, charge -3, SMILES [*]OP(=O)([O-])OC[C@H]1O[C@@H](N2C=NC3=C(N)N=CN=C32)[C@H](O)[C@@H]1OP(=O)([O-])[O-]
- an [RNA] containing adenosine (MNXM744032; metacycM:RNA-Containing-Adenosine), C15H18N5O16P3*3, charge -3, SMILES [*]OP(=O)([O-])OC[C@H]1O[C@@H](N2C=NC3=C(N)N=CN=C32)[C@H](O)[C@@H]1OP(=O)([O-])OC[C@H]1O[C@@H]([*])[C@H](O)[C@@H]1OP(=O)([O-])O[*]
- H2O (WATER; mnx:WATER), H2O, charge 0, SMILES [H]O[H]
EC numbers: 4.6.1.20 (ribonuclease U2)

The same reaction in each source database:
- MetaCyc RXN-19928: an [RNA] containing adenosine + H2O => an [RNA]-3'-adenosine-3'-phosphate + a 5'-hydroxy-ribonucleotide-3'-[RNA] + H+
